DUSP29
Organism: Homo sapiens
Identifier: Q68J44
Protein name: Dual specificity phosphatase 29

Regulation collected from pathway and interaction resources:
AR (Androgen receptor) regulates transcription of DUSP29 [HTRIdb; PMID 20610535]
FOXP3 (Forkhead box protein P3) regulates transcription of DUSP29 [HTRIdb; PMID 20554955]

Intercellular roles and location: intracellular